UXT: innate immunity interactions
Curated in InnateDB. Organism: Homo sapiens.

SARM1 interacts with UXT (physical association). anti tag coimmunoprecipitation, epithelial cell, embryonic kidney cell line, PMID 24021647